MNXR154340: Acyl-CoA dehydrogenase (16:1(9Z))

Reaction: (2E,9Z)-hexadecadienoyl-CoA + FADH2 = FAD + (9Z)-hexadecenoyl-CoA
Not balanced or not checked.

The same reaction in each source database:
- BiGG ACOADH161_9Z_m (Acyl-CoA dehydrogenase (16:1(9Z))): Flavin adenine dinucleotide reduced + (2E,9Z)-hexadecadienoyl-CoA = Flavin adenine dinucleotide oxidized + Hexadecenoyl-CoA (n-C16:1CoA)
